Limonene-1,2-diol (cpd04495) in ModelSEED biochemistry

formula C10H18O2, charge 0, mass 170.0; SMILES C=C(C)[C@@H]1CC[C@](C)(O)[C@@H](O)C1; InChIKey WKZWTZTZWGWEGE-UTLUCORTSA-N

Synonyms: (1R,2R,4S)-menth-8-ene-1,2-diol; (1S,2S,4R)-1-methyl-4-(prop-1-en-2-yl)cyclohexane-1,2-diol; (1S,2S,4R)-4-isopropenyl-1-methylcyclohexane-1,2-diol; (1S,2S,4R)-Limonene-1,2-diol; (1S,2S,4R)-Menth-8-ene-1,2-diol; (1S,2S,4R)-limonene-1,2-diol

KEGG C07276; MetaCyc CPD-8222; ChEBI 18515

Formed in:
- H2O + Limonene oxide <=> Limonene-1,2-diol (rxn04034, EC 3.3.2.8)
- H2O + 4R-Limonene-1-2-epoxides <=> Limonene-1,2-diol (rxn18024, EC 3.3.2.8)
- H2O + (+)-(1S,4R)-limonene-1,2- epoxide <=> Limonene-1,2-diol (rxn18025, EC 3.3.2.8)
Consumed in:
- Limonene-1,2-diol => 2 H+ + (1S,4R)-1-Hydroxy-2-oxolimonene (rxn04265, EC 1.1.1.297)
- NAD + Limonene-1,2-diol <=> NADH + H+ + (1R,4S)-1-Hydroxy-2-oxolimonene (rxn15867, EC 1.1.1.297)
- 2,6-dichloroindophenol + Limonene-1,2-diol => (1S,4R)-1-Hydroxy-2-oxolimonene + Reduced 2,6-Dichlorophenolindophenol (rxn25552)
- NAD + Limonene-1,2-diol <=> NADH + H+ + (1S,4R)-1-Hydroxy-2-oxolimonene (rxn39709, EC 1.1.1.297)
- Limonene-1,2-diol + a mycofactocinone <=> (1S,4R)-1-Hydroxy-2-oxolimonene + a mycofactocinol (rxn60559)